Reaction: diphosphate + cis-2-Methyl-5-isopropylhexa-2,5-dienoyl-CoA + AMP = 3 H(+) + ATP + cis-2,6-dimethyl-5-methylenehept-2-enoic acid + CoA
Mass and charge balanced.
Compounds:
- diphosphate (MNXM11; chebi:33019), HO7P2, charge -3, SMILES [H]OP(=O)([O-])OP(=O)([O-])[O-]
- cis-2-Methyl-5-isopropylhexa-2,5-dienoyl-CoA (MNXM1363887; keggC:C11946), C31H50N7O17P3S, charge 0, SMILES C=C(C/C=C(/C)C(=O)SCCNC(=O)CCNC(=O)[C@H](O)C(C)(C)COP(=O)(O)OP(=O)(O)OC[C@H]1O[C@@H](N2C=NC3=C2N=CN=C3N)[C@H](O)[C@@H]1OP(=O)(O)O)C(C)C
- AMP (MNXM728294; chebi:456215), C10H12N5O7P, charge -2, SMILES NC1=NC=NC2=C1N=CN2[C@@H]1O[C@H](COP(=O)([O-])[O-])[C@@H](O)[C@H]1O
- H(+) (MNXM1; mnx:PROTON), H, charge 1, SMILES [H+]
- ATP (MNXM3; chebi:30616), C10H12N5O13P3, charge -4, SMILES NC1=NC=NC2=C1N=CN2[C@@H]1O[C@H](COP(=O)([O-])OP(=O)([O-])OP(=O)([O-])[O-])[C@@H](O)[C@H]1O
- cis-2,6-dimethyl-5-methylenehept-2-enoic acid (MNXM6214; chebi:23285), C10H16O2, charge 0, SMILES C=C(C/C=C(/C)C(=O)O)C(C)C
- CoA (MNXM727276; chebi:57287), C21H32N7O16P3S, charge -4, SMILES CC(C)(COP(=O)([O-])OP(=O)([O-])OC[C@H]1O[C@@H](N2C=NC3=C2N=CN=C3N)[C@H](O)[C@@H]1OP(=O)([O-])[O-])[C@@H](O)C(=O)NCCC(=O)NCCS

The same reaction in each source database:
- KEGG: cis-2-Methyl-5-isopropylhexa-2,5-dienoic acid + ATP + CoA <=> cis-2-Methyl-5-isopropylhexa-2,5-dienoyl-CoA + AMP + Diphosphate
- ModelSEED: ATP + CoA + cis-2-Methyl-5-isopropylhexa-2,5-dienoic acid = PPi + AMP + H+ + cis-2-Methyl-5-isopropylhexa-2,5-dienoyl-CoA

Names: cis-2-methyl-5-isopropylhexa-2,5-dienoate-CoA ligase; cis-2-Methyl-5-isopropylhexa-2,5-dienoate-CoA ligase; R06409
EC numbers: 6.2.1.-
Source identifiers: KEGG R06409, ModelSEED rxn11668
MetaNetX MNXR110226
